Data on one enzyme class from the literature (BRENDA)

Natural substrates and products:
- the enzyme participates in the beta-ketoadipate pathway, overview, expression of the pcaIJF operon is regulated by an IclR-type transcriptional regulator pcaR, whose transcription is negatively autoregulated, and PcaR is a positive regulator of pcaIJF expression and is required for growth of Sinorhizobium meliloti on protocatechuate as the carbon source, pathway overview; Sinorhizobium meliloti [MacLean 2006]
- 3-oxoadipate + succinyl-CoA -> 3-oxoadipyl-CoA + succinate; Sinorhizobium meliloti [MacLean 2006]
- succinyl-CoA + 3-oxoadipate -> ?; Pseudomonas putida [Parales 1992]
- succinyl-CoA + 3-oxoadipate -> ? (mediates penultimate step in conversion of protocatechuate to succinate and acetyl-CoA via 3-oxoadipate pathway); Pseudomonas putida, Acinetobacter calcoaceticus [Yeh 1981]
- succinyl-CoA + 3-oxoadipate -> ? (penultimate step in conversion of benzoate and 4-hydroxybenzoate to tricarboxylic acid cycle intermediates utilizing the beta-ketoadipate pathway); Pseudomonas putida, Pseudomonas knackmussii [Parales 1992, Gobel 2002]
- succinyl-CoA + 3-oxoadipate -> ? (together with EC 4.1.1.44 and EC 3.1.1.24 a component of 3-oxoadipate pathway); Pseudomonas putida [Yeh 1982]
- succinyl-CoA + 3-oxoadipate -> succinate + 3-oxoadipyl-CoA; Pseudomonas reinekei, Pseudomonas putida, Pseudomonas putida KT 2240, Xanthomonas campestris [Marin 2010, Okamura-Abe 2016, Wang 2015]

Substrates and products:
- no substrates are acetoacetate, oxaloacetate or acetyl-CoA, and in the reverse reaction malonate, fumarate, oxalate or acetate; Pseudomonas fluorescens, Pseudomonas fluorescens 23 [Katagiri 1957]
- no substrates: 2-chloro-3-oxoadpiate, 2-methyl-3-oxoadipate; Pseudomonas knackmussii [Kaschabek 2002]
- succinyl-CoA + 2-oxoadipate -> succinate + 2-oxoadipyl-CoA (poor substrate); Pseudomonas knackmussii [Kaschabek 2002]
- succinyl-CoA + 3-oxoadipate -> succinate + 3-oxoadipyl-CoA; Pseudomonas putida, Acinetobacter calcoaceticus [Yeh 1984, Yeh 1981, Yeh 1982, Parales 1992]
- succinyl-CoA + 3-oxoadipate <=> succinate + 3-oxoadipyl-CoA; Pseudomonas fluorescens, Pseudomonas fluorescens 23, Pseudomonas knackmussii [Katagiri 1957, Kaschabek 2002]
- succinyl-CoA + 3-oxoglutarate -> succinate + 3-oxoglutaryl-CoA (poor substrate); Pseudomonas knackmussii [Kaschabek 2002]
- succinyl-CoA + 4-methyl-3-oxoadipate -> succinate + 4-methyl-3-oxoadipyl-CoA (poor substrate); Pseudomonas knackmussii [Kaschabek 2002]

Metals and ions:
- Mg2+; Sinorhizobium meliloti [MacLean 2006]

Inhibitors (-):
- 2-oxoadipate (38% inhibition at 2.5 mM, 58% inhibition at 5 mM); Pseudomonas knackmussii [Kaschabek 2002]
- 4-chloromercuribenzoate (modifies selectively cysteinyl side chains at or near the active site, one molecule per alphabeta-protomer inactivates, DTT restores); Acinetobacter calcoaceticus, Pseudomonas putida [Yeh 1984]
- adipate (inhibits the enzyme at concentration above 10 mM, activates at 2 mM); Sinorhizobium meliloti [MacLean 2006]
- NADH (28% inhibition at 0.8 mM); Pseudomonas knackmussii [Kaschabek 2002]

KM:
- 0.2 mM for succinyl-CoA (pH 8, 25°C); Pseudomonas knackmussii [Kaschabek 2002]
- 0.4 mM for 3-oxoadipate (pH 8, 25°C); Pseudomonas knackmussii [Kaschabek 2002]

Specific activity:
- 21.3 µmol/min/mg; Pseudomonas putida [Yeh 1981]
- 23.9 µmol/min/mg; Pseudomonas knackmussii [Kaschabek 2002]
- 24.2 µmol/min/mg (transferase I); Acinetobacter calcoaceticus [Yeh 1981]
- 4.6 µmol/min/mg (crude extract); Pseudomonas knackmussii [Gobel 2002]

Function:
- metabolism (the enzyme is involed in the 3-oxoadipate pathway); Candida parapsilosis [Zeman 2016]

Localisation:
- mitochondrion; Candida parapsilosis [Zeman 2016]
- soluble; Pseudomonas fluorescens [Katagiri 1957]

Subunits:
- amino acid composition; Pseudomonas putida, Acinetobacter calcoaceticus [Yeh 1981]
- two non-identical subunits; Pseudomonas putida [Yeh 1982]
- two non-identical subunits, 25000 Da and 24000 Da, SDS-PAGE; Pseudomonas putida [Parales 1992]
- tetramer (alpha2beta2, 2 * 24200 + 2 * 25300, SDS-PAGE); Pseudomonas putida [Yeh 1981]
- tetramer (alpha2beta2, 2 * 25600 + 2 * 26500, SDS-PAGE); Acinetobacter calcoaceticus [Yeh 1981]
- tetramer (alpha2beta2, 2 * 32900 + 2 * 27000, SDS-PAGE); Pseudomonas knackmussii [Kaschabek 2002]

Molecular weight:
- 108000 Da (gel filtration); Acinetobacter calcoaceticus [Yeh 1981]
- 109000 Da (gel filtration); Pseudomonas putida [Yeh 1981]
- 115000 Da (gel filtration); Pseudomonas knackmussii [Kaschabek 2002]
- 24200 Da (alpha2beta2, 2 * 24200 + 2 * 25300, SDS-PAGE); Pseudomonas putida [Yeh 1981]
- 25300 Da (alpha2beta2, 2 * 24200 + 2 * 25300, SDS-PAGE); Pseudomonas putida [Yeh 1981]
- 25600 Da (alpha2beta2, 2 * 25600 + 2 * 26500, SDS-PAGE); Acinetobacter calcoaceticus [Yeh 1981]
- 26500 Da (alpha2beta2, 2 * 25600 + 2 * 26500, SDS-PAGE); Acinetobacter calcoaceticus [Yeh 1981]
- 27000 Da (alpha2beta2, 2 * 32900 + 2 * 27000, SDS-PAGE); Pseudomonas knackmussii [Kaschabek 2002]
- 32900 Da (alpha2beta2, 2 * 32900 + 2 * 27000, SDS-PAGE); Pseudomonas knackmussii [Kaschabek 2002]

pH optimum:
- 8 (assay at); Sinorhizobium meliloti [MacLean 2006]
- 8.4; Pseudomonas knackmussii [Kaschabek 2002]

Temperature optimum:
- 22-23 °C (assay at); Sinorhizobium meliloti [MacLean 2006]
- 25 °C (assay at); Pseudomonas fluorescens [Katagiri 1957]

Thermal stability:
- 22 °C (1 h, stable in the presence of DTT); Acinetobacter calcoaceticus [Yeh 1984]
- 40 °C (t1/2: 26 min); Pseudomonas putida [Yeh 1981]
- 40-45 °C (30 min, stable); Acinetobacter calcoaceticus [Yeh 1981]
- 45 °C (t1/2: 4 min); Pseudomonas putida [Yeh 1981]
- 50 °C (30 min, 10% loss of activity); Acinetobacter calcoaceticus [Yeh 1981]
- 50 °C (t1/2: 1 min); Pseudomonas putida [Yeh 1981]
- 60 °C (10 min, stable at neutral pH); Pseudomonas fluorescens [Katagiri 1957]
- 80 °C (5 min, inactivation at neutral pH); Pseudomonas fluorescens [Katagiri 1957]

Stability:
- stable for 1h at 22°C in the presence of 0.00092 mM DTT; Acinetobacter calcoaceticus [Yeh 1984]
- unstable in the absence of sulfhydryl compounds, DTT stabilizes, 80% residual activity after 5h at 0°C in 0.00086 mM DTT; Pseudomonas putida [Yeh 1984]

Storage:
- -10°C, at least 3 months; Pseudomonas fluorescens [Katagiri 1957]
- 0°C, in the presence of DTT, 20% loss of activity within 5 h; Pseudomonas putida, Acinetobacter calcoaceticus [Yeh 1984]

Cloning:
- expressed in Escherichia coli DH5alpha cells; Pseudomonas putida [Okamura-Abe 2016]
- genes SMb20587 and SMb20588, i.e. pcaI and pcaJ organized in an operon with a putative beta-ketoadipyl-CoA thiolase gene pcaF, the expression of the pcaIJF operon is regulated by an IclR-type transcriptional regulator, SMb20586, i.e. pcaR, DNA and amino acid sequence determination and analysis, genetic organization and regulation, overview, subcloning and expression of the enzyme in Escherichia coli; Sinorhizobium meliloti [MacLean 2006]
- pcaI and pcaJ-genes encoding the two subunits of the enzyme; Pseudomonas knackmussii [Gobel 2002]
- pcaI and pcaJ-genes encoding the two subunits of the enzyme, expressed in Escherichia coli; Pseudomonas putida [Parales 1992]

Purification:
- partial; Pseudomonas fluorescens [Katagiri 1957]
- transferase I; Acinetobacter calcoaceticus [Yeh 1981]

Enzyme: EC 2.8.3.6: 3-oxoadipate CoA-transferase.
BRENDA pathways: 4-hydroxymandelate degradation; aerobic toluene degradation
KEGG pathways: Benzoate degradation; Microbial metabolism in diverse environments
MetaCyc pathways: 3-oxoadipate degradation; 4-methylcatechol degradation (ortho cleavage)
Protein:
- Pseudomonas putida, Pseudomonas fluorescens, Pseudomonas fluorescens 23, Pseudomonas reinekei, Pseudomonas putida KT 2240, Xanthomonas campestris, Candida parapsilosis, Candida parapsilosis CLIB214 [Yeh 1984, Katagiri 1957, Yeh 1982, Marin 2010, Okamura-Abe 2016, Wang 2015, Zeman 2016]
- a soil-dwelling bacterium, strain Rm1021, genes SMb20587 and SMb20588, i.e. pcaI and pcaJ; Sinorhizobium meliloti [MacLean 2006]
- enzymes from Pseudomonas putida and Acinetobacter are immunologically related, not identical; Acinetobacter calcoaceticus [Yeh 1981]
- enzymes from Pseudomonas putida and Acinetobacter are immunologically related, not identical; strains PRS 2260; Pseudomonas putida [Yeh 1981]
- mutant strain ADP152, 2 transferases, I: induced by protocatechuate, II: induced by cis,cis-muconate; Acinetobacter calcoaceticus [Yeh 1984]
- catI (Q8VPF3), catJ (Q8VPF2); Pseudomonas knackmussii [Gobel 2002, Kaschabek 2002]
- pcaI (Q01103), pcaJ (P0A102) (PRS2000 (wild-type), PRS2241(pHRP100) or PRS3004(pHRP100)); Pseudomonas putida [Parales 1992]
Names used:
- 3-oxoadipate:succinyl-coenzyme A transferase; Pseudomonas reinekei [Marin 2010]
- beta-ketoadipate succinyl-CoA transferase; Sinorhizobium meliloti [MacLean 2006]
- beta-ketoadipate succinyl-coenzyme A transferase; Sinorhizobium meliloti, Xanthomonas campestris [MacLean 2006, Wang 2015]
- beta-ketoadipate:succinyl-coenzyme A transferase; Pseudomonas putida [Okamura-Abe 2016]
- CatIJ; Pseudomonas reinekei [Marin 2010]
- OSC1; Candida parapsilosis [Zeman 2016]
- PcaIJ; Pseudomonas reinekei, Xanthomonas campestris [Marin 2010, Wang 2015]
- PcaJ; Pseudomonas putida [Okamura-Abe 2016]

References:
[Yeh 1984] Yeh, W.K.; Ornston, L.N. p-Chloromercuribenzoate specifically modifies thiols associated with the active sites of beta-ketoadipate enol-lactone hydrolase and succinyl CoA: beta-ketoadipate CoA transferase (1984), Arch. Microbiol., 138, 102-105.
[Katagiri 1957] Katagiri, M.; Hayaishi, O. Enzymatic degradation of beta-ketoadipic acid (1957), J. Biol. Chem., 226, 439-448.
[Yeh 1981] Yeh, W.K.; Ornston, L.N. Evolutionarily homologous alpha 2 beta 2 oligomeric structures in beta-ketoadipate succinyl-CoA transferases from Acinetobacter calcoaceticus and Pseudomonas putida (1981), J. Biol. Chem., 256, 1565-1569.
[Yeh 1982] Yeh, W.K.; Ornston, L.N. Similar structures in gamma-carboxymuconolactone decarboxylase and beta-ketoadipate succinyl coenzyme A transferase (1982), J. Bacteriol., 149, 374-377.
[Parales 1992] Parales, R.E.; Harwood, C.S. Characterization of the genes encoding beta-ketoadipate: succinyl-coenzyme A transferase in Pseudomonas putida (1992), J. Bacteriol., 174, 4657-4666.
[Gobel 2002] Gobel, M.; Kassel-Cati, K.; Schmidt, E.; Reineke, W. Degradation of aromatics and chloroaromatics by Pseudomonas sp. strain B13: cloning, characterization, and analysis of sequences encoding 3-oxoadipate:succinyl-coenzyme A (CoA) transferase and 3-oxoadipyl-CoA thiolase (2002), J. Bacteriol., 184, 216-223.
[Kaschabek 2002] Kaschabek, S.R.; Kuhn, B.; Muller, D.; Schmidt, E.; Reineke, W. Degradation of aromatics and chloroaromatics by Pseudomonas sp. strain B13: purification and characterization of 3-oxoadipate:succinyl-coenzyme A (CoA) transferase and 3-oxoadipyl-CoA thiolase (2002), J. Bacteriol., 184, 207-215.
[MacLean 2006] MacLean, A.M.; MacPherson, G.; Aneja, P.; Finan, T.M. Characterization of the beta-ketoadipate pathway in Sinorhizobium meliloti (2006), Appl. Environ. Microbiol., 72, 5403-5413.
[Marin 2010] Marin, M.; Perez-Pantoja, D.; Donoso, R.; Wray, V.; Gonzalez, B.; Pieper, D.H. Modified 3-oxoadipate pathway for the biodegradation of methylaromatics in Pseudomonas reinekei MT1 (2010), J. Bacteriol., 192, 1543-1552.
[Okamura-Abe 2016] Okamura-Abe, Y.; Abe, T.; Nishimura, K.; Kawata, Y.; Sato-Izawa, K.; Otsuka, Y.; Nakamura, M.; Kajita, S.; Masai, E.; Sonoki, T.; Katayama, Y. Beta-ketoadipic acid and muconolactone production from a lignin-related aromatic compound through the protocatechuate 3,4-metabolic pathway (2016), J. Biosci. Bioeng., 121, 652-658.
[Wang 2015] Wang, J.; Zhou, L.; Chen, B.; Sun, S.; Zhang, W.; Li, M.; Tang, H.; Jiang, B.; Tang, J.; He, Y. A functional 4-hydroxybenzoate degradation pathway in the phytopathogen Xanthomonas campestris is required for full pathogenicity (2015), Sci. Rep., 5, 18456.
[Zeman 2016] Zeman, I.; Nebohacova, M.; Gerecova, G.; Katonova, K.; Janosikova, E.; Jakubkova, M.; Centarova, I.; Dunckova, I.; Tomaska, L.; Pryszcz, L.P.; Gabaldon, T.; Nosek, J. Mitochondrial carriers link the catabolism of hydroxyaromatic compounds to the central metabolism in Candida parapsilosis (2016), G3 (Bethesda), 6, 4047-4058 .